NOL11 (nucleolar protein 11)
Signalling relations curated in SPIKE. Organism: Homo sapiens.

Upstream: MYC activates (+) NOL11 by transcription regulation. MYC putative target genes [Zeller 2006, PMID 17093053]
Interacts with: MARK3 (Y2H) [PMID 16169070, 17145710]